Type: small molecule
Organism: Homo sapiens

Targets:
- [this small molecule] up-regulates the activity of GCHFR by chemical activation. PMID 11361142

Regulator: sapropterin
Identifier: CHEBI:59560